# Ncam2
Organism: Mus musculus
Protein name: Neural cell adhesion molecule 2

Receptors in cell-cell communication lists:
B7ZCD3: listed by OmniPath ligrecextra
L1cam (Neural cell adhesion molecule L1): listed by CellChatDB v2; NCAM signalling; cell-cell contact; KEGG: mmu04514